Relations between molecules in a Homo sapiens pathway from INOH.
The pairs below are inferred automatically from reactions and complexes. Any citations are for those, not for the pair itself. Where INOH names a whole class, such as kinases, every member is listed, tested or not.

Each of coenzyme A, acetyl-CoA, S(6)-acetyldihydrolipoamide, dihydrolipoamide is consumed under control of DLAT, PDHX.
coenzyme A is used to produce acetyl-CoA, dihydrolipoamide.
Each of acetyl-CoA, dihydrolipoamide is used to produce S(6)-acetyldihydrolipoamide, coenzyme A.
S(6)-acetyldihydrolipoamide is used to produce acetyl-CoA; dihydrolipoamide [PMID 12108679, 14741190].
DLAT controls production of acetyl-CoA, coenzyme A, dihydrolipoamide; S(6)-acetyldihydrolipoamide [PMID 2198287].
PDHX controls production of S(6)-acetyldihydrolipoamide, acetyl-CoA, coenzyme A, dihydrolipoamide.
coenzyme A reacts with S(6)-acetyldihydrolipoamide.
acetyl-CoA reacts with dihydrolipoamide.

Genes (2): DLAT, PDHX
Small molecules (4): S(6)-acetyldihydrolipoamide; acetyl-CoA; coenzyme A; dihydrolipoamide

Pathway: Acetyl-CoA + Dihydro-lipoamide = CoA + 6-S-Acetyl-dihydro-lipoamide ( Pyruvate metabolism )